Reaction: UDP-N-acetyl-alpha-D-galactosamine (MNXM1100890) + Ser FSLASH Thr (MNXM147296) = UDP (MNXM1102128) + N-Acetyl-alpha-D-galactosaminyl-polypeptide (MNXM7559)
Not balanced or not checked.
Compounds:
- UDP-N-acetyl-alpha-D-galactosamine (MNXM1100890; chebi:67138), C17H25N3O17P2, charge -2, SMILES CC(=O)N[C@H]1[C@@H](OP(=O)([O-])OP(=O)([O-])OC[C@H]2O[C@@H](N3C=CC(=O)NC3=O)[C@H](O)[C@@H]2O)O[C@H](CO)[C@H](O)[C@@H]1O
- Ser FSLASH Thr (MNXM147296; biggM:Ser_Thr)
- UDP (MNXM1102128; chebi:58223), C9H11N2O12P2, charge -3, SMILES O=C1C=CN([C@@H]2O[C@H](COP(=O)([O-])OP(=O)([O-])[O-])[C@@H](O)[C@H]2O)C(=O)N1
- N-Acetyl-alpha-D-galactosaminyl-polypeptide (MNXM7559; keggC:C04387), C8H14NO6*, charge 0, SMILES [*]O[C@H]1O[C@H](CO)[C@H](O)[C@H](O)[C@H]1NC(C)=O

The same reaction in each source database:
- BiGG: H+ + Tn antigen g + UDP C9H11N2O12P2 = Ser FSLASH Thr g + UDP-N-acetyl-D-galactosamine
- BiGG: Ser FSLASH Thr g + UDP-N-acetyl-D-galactosamine = Tn antigen g + H+ + UDP C9H11N2O12P2

Names: GalNAc transferase, Golgi apparatus; N-acetylgalactosaminidase, alpha-

Source identifiers: BiGG GALNTg, BiGG NAGA2ly
MetaNetX MNXR100001
